Transcription factor: DUX4 (double homeobox 4)
Species: Homo sapiens
Database: CollecTRI
Content: signed transcription factor to target gene interactions collected from curated and text-mined resources

Activated targets (4):
- DEFB103B (defensin beta 103B): ExTRI (sign from the factor's usual mode); PMID 22209328
- ETV5 (ETS variant transcription factor 5): ExTRI, NTNU curated; PMID 16717057
- HEY1 (hes related family bHLH transcription factor with YRPW motif 1): SIGNOR, TRRUST; PMID 24278031
- PITX1 (paired like homeodomain 1): ExTRI, GOA, SIGNOR; PMID 17984056
